succinyl-CoA:mesaconate CoA transferase
EC 2.8.3.26
Class: Transferases > Transferring sulfur-containing groups > CoA-transferases
Systematic name: succinyl-CoA:mesaconate CoA transferase
Also called: mct (gene name)

Reaction
- succinyl-CoA + mesaconate = 2-methylfumaryl-CoA + succinate

Reactions in KEGG
- Succinyl-CoA + Mesaconate <=> Succinate + 2-Methylfumaryl-CoA (R10904)

Substrates
- succinyl-CoA; mesaconate

Products
- 2-methylfumaryl-CoA; succinate

Pathways
- Glyoxylate and dicarboxylate metabolism (map00630)
- Metabolic pathways (map01100)
- Microbial metabolism in diverse environments (map01120)

Comment
- The enzyme participates in the methylaspartate cycle, an anaplerotic pathway that operates in some members of the haloarchaea and forms malate from acetyl-CoA.

Orthologs
- succinyl-CoA:mesaconate CoA transferase (mct, K19280)

History
- EC 2.8.3.26 created 2020

References
- Khomyakova M et al. A methylaspartate cycle in haloarchaea. Science 331:334-7 (2011) PMID:21252347
- Borjian F et al. Succinyl-CoA:Mesaconate CoA-Transferase and Mesaconyl-CoA Hydratase, Enzymes of the Methylaspartate Cycle in Haloarcula hispanica. Front Microbiol 8:1683 (2017) PMID:28932214
